OptFlux repository model iFap484: Glycolysis
Organism: Faecalibacterium prausnitzii
19 reactions and 27 genes.

1. phosphoglycerate mutase, EC 5.4.2.1
   D-Glycerate 2-phosphate_C3H7O7P <-> 3-Phospho-D-glycerate_C3H7O7P  (cytosol)
   Genes: FAEPRAA2165_00148 and FAEPRAA2165_00304 and FAEPRAA2165_00969

2. phosphoglycerate kinase, EC 2.7.2.3
   ATP_C10H16N5O13P3 + 3-Phospho-D-glycerate_C3H7O7P <-> ADP_C10H15N5O10P2 + 3-Phospho-D-glyceroyl phosphate_C3H8O10P2  (cytosol)
   Genes: FAEPRAA2165_00971

3. glyceraldehyde-3-phosphate dehydrogenase, EC 1.2.1.12
   Phosphate_H3O4P + Glyceraldehyde 3-phosphate_C3H7O6P + NAD+_C21H27N7O14P2 <-> H+ + 3-Phospho-D-glyceroyl phosphate_C3H8O10P2 + NADH_C21H29N7O14P2  (cytosol)
   Genes: FAEPRAA2165_00996

4. phosphofructokinase, EC 2.7.1.11
   ATP_C10H16N5O13P3 + D-Fructose 6-phosphate_C6H13O9P <-> ADP_C10H15N5O10P2 + H+ + D-Fructose 1,6-bisphosphate_C6H14O12P2  (cytosol)
   Genes: FAEPRAA2165_02475 and FAEPRAA2165_02477 and FAEPRAA2165_03485

5. fructose-bisphosphatase, EC 3.1.3.11
   H2O_H2O + D-Fructose 1,6-bisphosphate_C6H14O12P2 -> Phosphate_H3O4P + D-Fructose 6-phosphate_C6H13O9P  (cytosol)
   Genes: FAEPRAA2165_03440

6. glucose-6-phosphate isomerase, EC 5.3.1.9
   D-Glucose 6-phosphate_C6H13O9P <-> D-Fructose 6-phosphate_C6H13O9P  (cytosol)
   Genes: FAEPRAA2165_01712

7. glycogen phosphorylase, EC 2.4.1.1
   Phosphate_H3O4P + glycogen_C6H10O5 <-> D-Glucose 1-phosphate_C6H13O9P  (cytosol)
   Genes: FAEPRAA2165_01408 and FAEPRAA2165_03203 Closed in the default model.

8. phosphoglucomutase, EC 5.4.2.2
   D-Glucose 1-phosphate_C6H13O9P <-> D-Glucose 6-phosphate_C6H13O9P  (cytosol)
   Genes: FAEPRAA2165_01951

9. glucose-1-phosphate adenylyltransferase, EC 2.7.7.27
   ATP_C10H16N5O13P3 + H+ + D-Glucose 1-phosphate_C6H13O9P -> ADPglucose_C16H23N5O15P2 + Diphosphate_H4O7P2  (cytosol)
   Genes: FAEPRAA2165_00717 and FAEPRAA2165_00718

10. glycogen synthase (ADPGlc), EC 2.4.1.21
   ADPglucose_C16H23N5O15P2 -> ADP_C10H15N5O10P2 + H+ + glycogen_C6H10O5  (cytosol)
   Genes: FAEPRAA2165_00716 Closed in the default model.

11. 1,4-alpha-glucan branching enzyme (glycogen to  bglycogen), EC 2.4.1.18
   glycogen_C6H10O5 -> branching glycogen_C6H10O5  (cytosol)
   Genes: FAEPRAA2165_00719 and FAEPRAA2165_01813 Closed in the default model.

12. glycogen phosphorylase, EC 2.4.1.1
   Phosphate_H3O4P + branching glycogen_C6H10O5 -> D-Glucose 1-phosphate_C6H13O9P  (cytosol)
   Genes: FAEPRAA2165_01408 and FAEPRAA2165_03203 Closed in the default model.

13. pyruvate kinase, EC 2.7.1.40
   ADP_C10H15N5O10P2 + H+ + Phosphoenolpyruvate_C3H5O6P -> ATP_C10H16N5O13P3 + Pyruvate_C3H4O3  (cytosol)
   Genes: FAEPRAA2165_00967

14. hexokinase (D-glucose:ATP), EC 2.7.1.2
   ATP_C10H16N5O13P3 + D-Glucose_C6H12O6 -> ADP_C10H15N5O10P2 + H+ + D-Glucose 6-phosphate_C6H13O9P  (cytosol)
   Genes: FAEPRAA2165_02443 and FAEPRAA2165_02587

15. fructose-bisphosphate aldolase, EC 4.1.2.13
   D-Fructose 1,6-bisphosphate_C6H14O12P2 <-> Dihydroxyacetone phosphate_C3H7O6P + Glyceraldehyde 3-phosphate_C3H7O6P  (cytosol)
   Genes: FAEPRAA2165_03016

16. triose-phosphate isomerase, EC 5.3.1.1
   Dihydroxyacetone phosphate_C3H7O6P <-> Glyceraldehyde 3-phosphate_C3H7O6P  (cytosol)
   Genes: FAEPRAA2165_00970

17. enolase, EC 4.2.1.11
   D-Glycerate 2-phosphate_C3H7O7P <-> H2O_H2O + Phosphoenolpyruvate_C3H5O6P  (cytosol)
   Genes: FAEPRAA2165_01075

18. Arbutin 6-phosphate glucohydrolase, EC 3.2.1.86
   H2O_H2O + Arbutin 6-phosphate_C12H17O10P -> D-Glucose 6-phosphate_C6H13O9P + Hydroquinone_C6H6O2  (cytosol)
   Genes: FAEPRAA2165_00425 and FAEPRAA2165_01165

19. flavodoxin reductase (NADPH), EC 1.19.1.1, 1.19.1.
   H+ + NADP+_C21H28N7O17P3 + 2 Reduced ferredoxin_X <-> NADPH_C21H30N7O17P3 + 2 Oxidized ferredoxin_X  (cytosol)
   Genes: FAEPRAA2165_00731

Genes: FAEPRAA2165_01712, FAEPRAA2165_02475, FAEPRAA2165_02477, FAEPRAA2165_03485, FAEPRAA2165_03440, FAEPRAA2165_03016, FAEPRAA2165_00970, FAEPRAA2165_00996, FAEPRAA2165_00971, FAEPRAA2165_00148, FAEPRAA2165_00304, FAEPRAA2165_00969, FAEPRAA2165_01075, FAEPRAA2165_00967, FAEPRAA2165_01951, FAEPRAA2165_02443, FAEPRAA2165_02587, FAEPRAA2165_01408, FAEPRAA2165_03203, FAEPRAA2165_00719, FAEPRAA2165_01813, FAEPRAA2165_00716, FAEPRAA2165_00717, FAEPRAA2165_00718, FAEPRAA2165_00731, FAEPRAA2165_00425, FAEPRAA2165_01165